Rif1 (MGI:MGI:1098622)
GO-CAM causal activity model. Organism: Mus musculus.

Annotated activities:
- Rif1 acts causally upstream of or within cellular response to leukemia inhibitory factor [expression pattern: PMID 20439489]
- Rif1 acts causally upstream of or within stem cell population maintenance (acts on population of epiblast cell) [mutant phenotype: PMID 16518401]
Other statements:
- Rif1 (located in chromosome, telomeric region (part of epiblast cell)) [direct assay: PMID 15042697]
- Rif1 (located in female pronucleus (part of 1-cell stage embryo)) [direct assay: PMID 15042697]
- Rif1 (located in male pronucleus (part of 1-cell stage embryo)) [direct assay: PMID 15042697]
- Rif1 (located in nucleus (part of early embryonic cell (metazoa); part of 2-cell stage embryo)) [direct assay: PMID 15042697]
- Rif1 (located in nucleus (part of early embryonic cell (metazoa); part of 4-8 cell stage embryo)) [direct assay: PMID 15042697]
- Rif1 (located in nucleus (part of early embryonic cell (metazoa); part of compacted morula)) [direct assay: PMID 15042697]
- Rif1 (located in nucleus (part of early embryonic cell (metazoa); part of embryo ectoderm)) [direct assay: PMID 15042697]
- Rif1 (located in nucleus (part of early embryonic cell (metazoa); part of embryo endoderm)) [direct assay: PMID 15042697]
- Rif1 (located in nucleus (part of embryo; part of early embryonic cell (metazoa))) [direct assay: PMID 15042697]